Pyruvate fermentation to lactate: steps and enzymes across species

Class: Fermentation. Curated in 239 organisms.

Sub-pathway: (S)-lactate from pyruvate
Step 1 of 1:
- L-lactate dehydrogenase (EC 1.1.1.27), 150 proteins: (S)-lactate + NAD(+) = pyruvate + NADH + H(+)
- L-lactate dehydrogenase A chain (EC 1.1.1.27), 38 proteins: (S)-lactate + NAD(+) = pyruvate + NADH + H(+)
- L-lactate dehydrogenase 1 (EC 1.1.1.27), 32 proteins: (S)-lactate + NAD(+) = pyruvate + NADH + H(+)
- L-lactate dehydrogenase 2 (EC 1.1.1.27), 32 proteins: (S)-lactate + NAD(+) = pyruvate + NADH + H(+)
- L-lactate dehydrogenase B chain (EC 1.1.1.27), 24 proteins: (S)-lactate + NAD(+) = pyruvate + NADH + H(+)
- L-lactate dehydrogenase A chain (EC 1.1.1.27, 1.1.1.-), 11 proteins: (S)-lactate + NAD(+) = pyruvate + NADH + H(+); (S)-2-hydroxyglutarate + NAD(+) = 2-oxoglutarate + NADH + H(+)
- L-lactate dehydrogenase 3 (EC 1.1.1.27), 6 proteins: (S)-lactate + NAD(+) = pyruvate + NADH + H(+)
- L-lactate dehydrogenase C chain (EC 1.1.1.27, 1.1.1.-), 5 proteins: (S)-lactate + NAD(+) = pyruvate + NADH + H(+); (S)-2-hydroxyglutarate + NAD(+) = 2-oxoglutarate + NADH + H(+)
- L-lactate dehydrogenase A-like 6B (EC 1.1.1.27), 3 proteins: (S)-lactate + NAD(+) = pyruvate + NADH + H(+)
- L-lactate dehydrogenase C chain (EC 1.1.1.27), 2 proteins: (S)-lactate + NAD(+) = pyruvate + NADH + H(+)
- L-lactate dehydrogenase A (EC 1.1.1.27), 2 proteins: (S)-lactate + NAD(+) = pyruvate + NADH + H(+)
- L-lactate dehydrogenase B (EC 1.1.1.27), 2 proteins: (S)-lactate + NAD(+) = pyruvate + NADH + H(+)
- L-lactate dehydrogenase A-like 6A (EC 1.1.1.27), 1 protein: (S)-lactate + NAD(+) = pyruvate + NADH + H(+)
- L-lactate dehydrogenase B-A chain (EC 1.1.1.27), 1 protein: (S)-lactate + NAD(+) = pyruvate + NADH + H(+)
- L-lactate dehydrogenase B-B chain (EC 1.1.1.27), 1 protein: (S)-lactate + NAD(+) = pyruvate + NADH + H(+)
- Probable L-lactate dehydrogenase (EC 1.1.1.27), 1 protein: (S)-lactate + NAD(+) = pyruvate + NADH + H(+)
